Pathway figure: Molecular pathway of insulin resistance, metabolic syndrome, and hyperandrogenism in PCOS
Paper: Modern Polycystic Ovary Syndrome (PCOS) Management: Intelligent Drug Delivery and Metabolic Reprogramming for Ovarian Restoration and Fertility Optimization. Abdel Halim Harrath, et al. Biomolecules. 2026 May;16(5). PMC13204591, F2

Caption: Molecular pathway of insulin resistance, metabolic syndrome, and hyperandrogenism in PCOS. Insulin resistance and compensatory hyperinsulinemia contribute to ovarian hyperandrogenism and metabolic syndrome in PCOS. Increased insulin and IGF-1 signaling augment androgen production in theca cells and inhibit hepatic SHBG synthesis, resulting in elevated free circulating androgens. Insulin resistance also promotes visceral obesity, dyslipidemia, metabolic dysfunction-associated steatotic liver disease (MASLD), lipotoxicity, adipokine imbalance, and chronic low-grade inflammation. Mitochondrial malfunction in the ovaries and oxidative stress exacerbate follicular function, creating a self-reinforcing cycle that connects metabolic and reproductive disorders in PCOS
